(3R,5S)-2,3,5,6,7-pentahydro-1,4-thiazepine-3,5-dicarboxylate (cpd39515) in ModelSEED biochemistry

formula C7H10NO4S, charge -1; SMILES O=C([O-])[C@@H]1CCSC[C@@H](C(=O)[O-])[NH2+]1; InChIKey IGBAFIMATACJON-WHFBIAKZSA-M

Synonyms: CycT

ChEBI 176810

Formed in:
- NADH + 2 H+ + (S)-cystathionine ketimine <=> NAD + (3R,5S)-2,3,5,6,7-pentahydro-1,4-thiazepine-3,5-dicarboxylate (rxn56447)
- NADPH + 2 H+ + (S)-cystathionine ketimine <=> NADP + (3R,5S)-2,3,5,6,7-pentahydro-1,4-thiazepine-3,5-dicarboxylate (rxn56448)